NRG-induced cell migration through HER3/HER2-FAK/Src-AKT/ERK-GSK3Beta-Snail signaling pathway
Neuregulin induces prostate cancer cell migration via HER3/HER2-FAK/Src signaling axis. Eun Jin Lim, et al. Cancer Cell Int. 2026;26(NA). PMC12905864, F9

Schematic diagram of NRG-induced cell migration through HER3/HER2-FAK/Src-AKT/ERK-GSK3β-Snail signaling pathway. NRG1 treatment significantly promoted epithelial-mesenchymal transition (EMT) through the sequential activation of the HER3/HER2-FAK/Src-AKT/ERK-GSK3β-Snail signaling cascade, ultimately enhancing prostate cancer cell migration
